Text mining of the figure suggests these Homo sapiens genes: ERBB3, ANGPT1, ANGPT2, ANGPT4, AREG, BDNF, CSF1, EFNA1, EFNA2, EFNA3, EFNA4, EFNA5, EGF, EREG, FGF1, FGF10, FGF16, FGF17, FGF18, FGF19, FGF2, FGF20, FGF21, FGF22, FGF23, FGF3, FGF4, FGF5, FGF6, FGF7, FGF8, FGF9, FLT3LG, HGF, IGF1, IGF2, INS, KITLG, NGF, NTF3, NTF4, PDGFA, PDGFB, PDGFC, PDGFD, PGF, TGFA, VEGFA, VEGFB, VEGFC, VEGFD, PIK3CA, PIK3CB, PIK3CD, PIK3CG, PIK3R3, PIK3R4, PIK3R5, PIK3R6, PIK3R1, PIK3R2, EGFR, ERBB2, ERBB4, ERVK-9, ERVK-11, ERVK-19

Caption: AffiMab treatment induces downregulation of housekeeping pathways and upregulation of cancer-related pathways. Differential expression and a gene set enrichment analysis was carried out on cells treated with AffiMabs, trastuzumab, and controls. The ErbB pathway was significantly upregulated after treatment with any of the two AffiMabs compared with trastuzumab. On the gene level, notably HER3/ErbB3 and PI3K were significantly upregulated, whereas EGFR/ErbB1, HER2/ErbB2, and HER4/ErbB4 were not. Housekeeping function pathways were significantly downregulated. Among these were metabolic pathways such as the glycolysis and pentose phosphate pathways, cell division pathways such as cell cycle and DNA replication, and protein synthesis pathways, such as ribosome and RNA polymerase. EGFR epidermal growth factor receptor, HER3 human epidermal growth factor receptor 3, P13K phosphoinositide 3 kinase
Paper: Bispecific Antibody Molecule Inhibits Tumor Cell Proliferation More Efficiently Than the Two-Molecule Combination. Anna-Luisa Volk, et al. Drugs R D. 2021 Jun;21(2):157-168. PMC8206453, F4
Pathway figure: Bispecific Antibody Molecule Inhibits Tumor Cell Proliferation More Efficiently Than the Two-Molecule Combination
